A human signalling or metabolic network element (an asterisk marks a variant)

Definition:
TMPRSS2-ERG =| SPINT1

Steps:
(1) TMPRSS2-ERG (ERG*) represses expression of SPINT1.

Variants:
  2078v1 (TMPRSS2-ERG)  TMPRSS2-ERG fusion

Genes:
  ERG; ERG, ETS transcription factor (GeneID 2078)
  SPINT1; serine peptidase inhibitor, Kunitz type 1 (GeneID 6692)

Name of this network: TMPRSS2-ERG fusion to transcriptional repression
KEGG network element N00129, Homo sapiens
Type: Variant

Network maps:
  Prostate cancer (nt06272)
  Transcription (cancer) (nt06240)

Diseases:
  Prostate cancer (H00024)

References:
  Leshem O et al. TMPRSS2/ERG promotes epithelial to mesenchymal transition through the ZEB1/ZEB2 axis in a prostate cancer model. PLoS One 6:e21650 (2011) doi:10.1371/journal.pone.0021650
